# ABIN2-MAP3K8-NFKB1 complex

Organism: Homo sapiens
Source: CORUM
Cell line: HeLa S3 cells
Purification: pull down
Reference: PMID 15169888

The optimal TPL-2 stability in vivo requires interaction with ABIN-2 as well as p105. Together, these data raise the possibility that ABIN-2 functions in the TLR4 signaling pathway which regulates TPL-2 activation.

Subunits (3):
- MAP3K8 (mitogen-activated protein kinase kinase kinase 8): Mitogen-activated protein kinase kinase kinase 8
- NFKB1 (nuclear factor kappa B subunit 1): Nuclear factor NF-kappa-B p105 subunit
- TNIP2 (TNFAIP3 interacting protein 2): TNFAIP3-interacting protein 2

Functions: protein binding; protein folding; intracellular signal transduction; protein stabilization
